Atp1a3 mouse PMID:20850480
GO-CAM causal activity model. Organism: Mus musculus.

Activities:
1. activity of Atp1a3 [PMID 20850480]
   is causally upstream of or within memory [PMID 20850480]

2. activity of Atp1a3 [PMID 20850480]
   is causally upstream of or within learning [PMID 20850480]

3. activity of Atp1a3 [PMID 20850480]
   is causally upstream of or within response to methamphetamine hydrochloride [PMID 20850480]

4. activity of Atp1a3 [PMID 20850480]
   is causally upstream of or within locomotion [PMID 20850480]

5. activity of Atp1a3 [PMID 20850480]
   is causally upstream of or within response to immobilization stress [PMID 20850480]

6. activity of Atp1a3 [PMID 20850480]
   is causally upstream of or within motor behavior [PMID 20850480]

7. activity of Atp1a3 [PMID 20850480]
   is causally upstream of or within neuromuscular process controlling balance [PMID 20850480]

8. activity of Atp1a3 [PMID 20850480]
   is causally upstream of or within response to temperature stimulus [PMID 20850480]

9. activity of Atp1a3 [PMID 20850480]
   is causally upstream of or within response to monoamine [PMID 20850480]

Gene products: Atp1a3